Regulon: KdgR regulon
Species: Bacteroides stercoris ATCC 43183
Database: RegPrecise 3
Biological process: Glucuronate utilization; Galacturonate utilization
Effector: 2-keto-3-deoxygluconate
Regulator family: LacI
Regulator locus tag: BACSTE_00506
Regulog: KdgR - Bacteroidaceae
Regulator type: Transcription factor
Regulation mode: repressor
Size: 10 genes in 4 operons
Method: comparative genomics reconstruction; positions are relative to the first gene's start codon

Regulated operons:
- kdgK-kdgA. Sites: TTTGTGCCCGTGCACAAT at -228 (score 5.9); TTTGTGCCCGCACACGAA at -146 (score 5.9). Genes: kdgK (BACSTE_00505): 2-dehydro-3-deoxygluconate kinase (EC 2.7.1.45); kdgA (BACSTE_00504): 2-dehydro-3-deoxyphosphogluconate aldolase (EC 4.1.2.14).
- kduI1-kduD-BT3233. Site: ATCGTGTACGTAAACGAC at -65 (score 4.4). Genes: kduI1 (BACSTE_02324): 4-deoxy-L-threo-5-hexosulose-uronate ketol-isomerase (EC 5.3.1.17); kduD (BACSTE_02323): 2-deoxy-D-gluconate 3-dehydrogenase (EC 1.1.1.125); BT3233 (BACSTE_02322): putative secreted glycosyl hydrolase.
- sgcC-kduI2-hexT. Sites: TTCGTGTACGAAAACGAA at -182 (score 4.9); TTTGTGCACGATAACGAC at -160 (score 4.1). Genes: sgcC (BACSTE_03306): putative phosphotransferase enzyme II, C component; kduI2 (BACSTE_03307): 4-deoxy-L-threo-5-hexosulose-uronate ketol-isomerase (EC 5.3.1.17); hexT (BACSTE_03308): Hexuronate transporter.
- kdgR-uxaA. Sites: TTCGTGTGCGGGCACAAA at 39 (score 5.9); ATTGTGCACGGGCACAAA at 121 (score 5.9). Genes: kdgR (BACSTE_00506): Predicted transcriptional regulator for altronate catabolism, LacI family; uxaA (BACSTE_00507): Altronate hydrolase (EC 4.2.1.7).
